MNXR130721: glucuronosyltransferase

Reaction: UDP + Grepafloxacin beta-D-glucuronide = UDP-alpha-D-glucuronate + Grepafloxacin
Not balanced or not checked.
Compounds:
- UDP (MNXM1102128; chebi:58223), C9H11N2O12P2, charge -3, SMILES O=C1C=CN([C@@H]2O[C@H](COP(=O)([O-])OP(=O)([O-])[O-])[C@@H](O)[C@H]2O)C(=O)N1
- Grepafloxacin beta-D-glucuronide (MNXM167871; sabiorkM:26855)
- UDP-alpha-D-glucuronate (MNXM1104890; chebi:58052), C15H19N2O18P2, charge -3, SMILES O=C1C=CN([C@@H]2O[C@H](COP(=O)([O-])OP(=O)([O-])O[C@H]3O[C@H](C(=O)[O-])[C@@H](O)[C@H](O)[C@H]3O)[C@@H](O)[C@H]2O)C(=O)N1
- Grepafloxacin (MNXM55675; chebi:5543), C19H22FN3O3, charge 0, SMILES CC1=C(F)C(N2CCNC(C)C2)=CC2=C1C(=O)C(C(=O)O)=CN2C1CC1
EC numbers: 2.4.1.17 (glucuronosyltransferase)

The same reaction in each source database:
- SABIO-RK 11707: UDPglucuronate + Grepafloxacin = UDP + Grepafloxacin beta-D-glucuronide
